Organism: Homo sapiens
Source: UniProt family, family

Members (8):
TMC1, TMC2, TMC3, TMC4, TMC5, TMC6, TMC7, TMC8

Category: TMC